Ophn1 (MGI:MGI:2151070)
GO-CAM causal activity model. Organism: Mus musculus.

Annotated activities:
- Ophn1 has GTPase activator activity [mutant phenotype: PMID 19481455]
- Ophn1 has actin binding [direct assay: PMID 12932438]
- Ophn1 acts causally upstream of or within synaptic vesicle endocytosis (occurs in CNS neuron (sensu Vertebrata); occurs in hippocampus CA3) [genetic interaction: PMID 19481455]
- Ophn1 acts causally upstream of or within regulation of synaptic transmission, glutamatergic [mutant phenotype: PMID 19481455]
- Ophn1 acts causally upstream of or within regulation of endocytosis [mutant phenotype: PMID 19481455]
- Ophn1 acts causally upstream of or within synaptic vesicle endocytosis (occurs in CNS neuron (sensu Vertebrata); occurs in hippocampus) [mutant phenotype: PMID 19481455]
- Ophn1 acts causally upstream of or within actin cytoskeleton organization [direct assay: PMID 12932438]
- Ophn1 has protein binding; input Dnm1 [physical interaction: PMID 19481455]
- Ophn1 has protein binding; input Sh3gl2 [physical interaction: PMID 19481455]
Other statements:
- Ophn1 (located in actin cytoskeleton) [direct assay: PMID 12932438]
- Ophn1 (located in terminal bouton (part of hippocampus CA3; part of CNS neuron (sensu Vertebrata))) [direct assay: PMID 19481455]